MECONIUM ILEUS IN CYSTIC FIBROSIS, SUSCEPTIBILITY TO
Organism: Homo sapiens
Source: DisGeNet, disease

Members (3):
- SLC26A9, SLC6A14, SLC9A3